Recycling of folate

Organism: Theileria parva Muguga
Source: Library of Apicomplexan Metabolic Pathways (LAMP)

Folic acid, also known as Vitamin B9 is important to several biological functions. The folate derivative, 5,10-methylene-tetrahydrofolate is essential for the synthesis of dTMP from dUMP and it is therefore crucial for DNA replication and cell division. Tetrahydrofolate is an essential substrate in the biosynthesis of amino acid, glycine. The de novo folate biosynthesis pathway is present in both Plasmodium falciparum and Toxoplasma gondii and the drugs targeting folate biosynthesis pathway has long been prescribed as anti-malarial agents. The enzymes for the biosynthesis of folate are absent in the genomes of Cryptosporidium and Piroplasma species. Thymidylate cycle, a part of folate pathway is present in Piroplasma species. This plays important role in the generation of amino acid glycine and dTMP. Dihydrofolate reductase enzyme replenishes tetrahydrofolate from dihydrofolate for the above mentioned biosynthetic processes. The dihydrofolate reductase and thymidylate synthase activities are catalysed by a bifunctional enzyme in Apicomplexa. The bifunctional enzyme tetrahydrofolylpolyglutamate synthase – dihydrofolate synthase is present in Theileria and absent in Babesia bovis. This suggests that Theileria can salvage dihydropteroate and convert it to folate, whereas B. bovis can salvage folate only. The inhibition of growth of B. bovis with folate analogues and no effect with inhibitors of folate biosynthesis pathways suggest the absence of de novo folate synthesis and the importance of dihydrofolate reductase activity in B. bovis [1].

Sources and fates of metabolites:
- substrate Dihydrofolate, from Host
- substrate Serine, from Host
- product Glycine, used in Glycine and serine metabolism

Enzymes:
- Bifunctional dihydrofolate reductase/ thymidylate synthase; EC Number: 1.5.1.3; 2.1.1.45; Gene id: TP04_0504
- Serine hydroxymethyltransferase; EC Number: 2.1.2.1; Gene id: TP01_0390
- Bifunctional tetrahydrofolylpolyglutamate synthase/dihydrofolate synthase; EC Number: 6.3.2.12; 6.3.2.17; Gene id: TP01_0440
- Folate/biopterin (BT1 family) transporter; EC Number: none; Gene id: TP03_0348
- Folate/biopterin (BT1 family) transporter; EC Number: none; Gene id: TP03_0406
- Folate/biopterin (BT1 family) transporter; EC Number: none; Gene id: TP03_0895
